Organism: Homo sapiens

Regulation collected from pathway and interaction resources:
1. PARK7 (Parkinson disease protein 7) activates [this gene product] [Lit-BM-17, Wang; PMID 16390825]
2. AR (Androgen receptor) regulates transcription of [this gene product] [HTRIdb; PMID 20610535]
3. E2F4 (Transcription factor E2F4) regulates transcription of [this gene product] [HOCOMOCO, HTRIdb, PAZAR, DoRothEA confidence C; PMID 17531812]
4. FOXP3 (Forkhead box protein P3) regulates transcription of [this gene product] [HTRIdb; PMID 20554955]
5. hsa-miR-19b-3p targets the mRNA of [this gene product] [miRTarBase; PMID 23868977]
6. hsa-miR-92a-3p targets the mRNA of [this gene product] [miRTarBase; PMID 23868977]
7. Binding partners, no direction known: DVL1 [SPIKE; PMID 19183803]; FHL3 [HINT, HuRI, IntAct; PMID 33961781, 25416956]; GLUL [SPIKE; PMID 20936779]; UBE2I [SPIKE; PMID 20936779]

Intercellular roles and location: intracellular, receptor
NetPath pathways: Tumor necrosis factor (TNF) alpha

Target: HIPK1
Identifier: Q86Z02
Protein name: Homeodomain-interacting protein kinase 1